SB 225002
Mus musculus, Comparative Toxicogenomics Database, MeSH C112019

SB 225002 results in decreased activity of protein:
- Mpo (PMID 21441352)

Interactions in context:
- SB 225002 inhibits the reaction [Acetaminophen results in increased phosphorylation of AKT1 protein] (PMID 34724096)
- SB 225002 inhibits the reaction [Acetaminophen results in increased expression of CXCL14 protein] (PMID 34724096)
- SB 225002 promotes the reaction [Acetaminophen results in increased activity of GPT protein] (PMID 34724096)
- SB 225002 inhibits the reaction [Acetaminophen results in increased expression of PCNA protein] (PMID 34724096)

Effects on cell and tissue processes:
- SB 225002 results in decreased leukocyte chemotaxis, in Lung (PMID 21330348)
- SB 225002 promotes the reaction [Acetaminophen results in increased necrotic cell death], in Hepatocytes (PMID 34724096)
- SB 225002 results in decreased neutrophil extravasation, in Lung (PMID 21330348)
